Organism: Homo sapiens
Source: PhosphoSitePlus kinase-substrate dataset
Notation: residue and position, then seven residues on each side, with modifiable residues in lower case

Substrates (2):
- PDHA1 (pyruvate dehydrogenase E1 subunit alpha 1): S300 sMsDPGVsyRtREEI in E1_dh (in vitro); S293 TYRyHGHsMsDPGVs in E1_dh (in vivo and in vitro); S232 NRyGMGtsVERAAAs in E1_dh (in vivo)
- PDHA2 (pyruvate dehydrogenase E1 subunit alpha 2): S298 sMsDPGVsyRtREEI in E1_dh (in vitro); S291 TYRyHGHsMsDPGVs in E1_dh (in vitro)

Kinase: PDK4 (pyruvate dehydrogenase kinase 4)
